Automatic matches of the figure's words to Mus musculus gene names (unchecked): fc, tk, Om, Em

Caption: iPathwayGuide analysis shows the differentially regulated genes in the KEGG neurodegeneration pathway (multiple diseases) in the astrocytes of the AD group (AD00203) compared to the astrocytes of the healthy control group (AD00201).
Paper: Decoding the Role of Astrocytes in the Entorhinal Cortex in Alzheimer’s Disease Using High-Dimensional Single-Nucleus RNA Sequencing Data and Next-Generation Knowledge Discovery Methodologies: Focus on Drugs and Natural Product Remedies for Dementia. Peter Natesan Pushparaj, et al. Front Pharmacol. 2021;12:720170. PMC8918735, F6
Pathway figure: Decoding the Role of Astrocytes in the Entorhinal Cortex in Alzheimer’s Disease Using High-Dimensional Single-Nucleus RNA Sequencing Data and Next-Generation Knowledge Discovery Methodologies: Focus on Drugs and Natural Product Remedies for Dementia
